# The Transmembrane Inner Ear (TMIE) Family (TC 8.A.116)

Transporter Classification Database family. Class 8: Accessory Factors Involved in Transport; subclass 8.A: Auxiliary transport proteins. 4 transport systems.

8.A.116.1.1  The transmembrane inner ear expressed protein, Tmie (153aas; 2 TMSs). Hair cells express two molecularly and functionally distinct mechanotransduction channels with different subcellular distributions. One is activated by sound and is responsible for sensory transduction. This sensory transduction channel is expressed in hair cell stereocilia, and its activity is affected by mutations in the genes encoding the transmembrane proteins TMHS (TC# 1.A.82.1.1), TMIE (this family), TMC1 and TMC2 (family 1.A.17.4) (Wu et al. 2017). The other is the Piezo2 channel (TC# 1.A.75.1.2) (Qiu and Müller 2018).
Example: Tmie of Mus musculus (Q8K467) [Animals]
Protein: Tmie (Q8K467) - Transmembrane inner ear expressed protein - Mus musculus (Mouse) - 2 TMS - Membrane / Single-pass type I membrane protein

8.A.116.1.2  The transmembrane inner ear expressed protein, TMIE (156aas; 2 TMSs) (Fettiplace 2016).
Example: TMIE of Homo sapiens (Q8NEW7) [Animals]
Protein: TMIE (Q8NEW7) - Transmembrane inner ear expressed protein - Homo sapiens (Human) - 2 TMS - Membrane / Single-pass type I membrane protein

8.A.116.2.1  Uncharacterized protein
Example: Uncharacterized protein of Caenorhabditis elegans [Animals]
Protein: tmie-1 (Q9XXE7) - Protein Y39A1C.1 - Caenorhabditis elegans - 1 TMS

8.A.116.3.1  Uncharacterized protein of 117 aas and one TMS, CG15130, isoform B
Example: CG15130 isoform B of Drosophila melanogaster [Animals]
Protein: CG15130 (Q9VIM4) - CG15130 - Drosophila melanogaster (Fruit fly) - 1 TMS